MNXR193827: reaction in the MetaNetX namespace

Reaction: S-adenosyl-L-homocysteine + a methylarsenite-[arsenite methyltransferase] + H(+) + an oxidized thioredoxin = an arsenite-[arsenite methyltransferase] + S-adenosyl-L-methionine + a reduced thioredoxin
Mass and charge balanced.
Compounds:
- S-adenosyl-L-homocysteine (MNXM1102167; chebi:57856), C14H20N6O5S, charge 0, SMILES NC1=NC=NC2=C1N=CN2[C@@H]1O[C@H](CSCC[C@H]([NH3+])C(=O)[O-])[C@@H](O)[C@H]1O
- a methylarsenite-[arsenite methyltransferase] (MNXM1134513; metacycM:Methylarsenite-Arsenite-Methyltranferase), C10H16AsN3O6S3*6, charge 0, SMILES [*]N[C@@H](CS)C(=O)O[*].[*]N[C@@H](CS[As](C)SC[C@H](N[*])C(=O)O[*])C(=O)O[*]
- H(+) (MNXM1; mnx:PROTON), H, charge 1, SMILES [H+]
- an oxidized thioredoxin (MNXM729078; metacycM:Ox-Thioredoxin), C10H12N4O4S2*4, charge 0, SMILES [*]NC1CSSCC(C([*])=O)NC(=O)C([*])NC(=O)C([*])NC1=O
- an arsenite-[arsenite methyltransferase] (MNXM1134001; metacycM:Arsenite-Arsenite-Methyltranferase), C9H12AsN3O6S3*6, charge 0, SMILES [*]N[C@@H](CS[As](SC[C@H](N[*])C(=O)O[*])SC[C@H](N[*])C(=O)O[*])C(=O)O[*]
- S-adenosyl-L-methionine (MNXM1363767; chebi:59789), C15H23N6O5S, charge 1, SMILES C[S+](CC[C@H]([NH3+])C(=O)[O-])C[C@H]1O[C@@H](N2C=NC3=C2N=CN=C3N)[C@H](O)[C@@H]1O
- a reduced thioredoxin (MNXM741335; metacycM:Red-Thioredoxin), C10H14N4O4S2*4, charge 0, SMILES [*]NC(CS)C(=O)NC([*])C(=O)NC([*])C(=O)NC(CS)C([*])=O

The same reaction in each source database:
- MetaCyc RXN-22333: S-adenosyl-L-methionine + an arsenite-[arsenite methyltransferase] + a reduced thioredoxin => S-adenosyl-L-homocysteine + a methylarsenite-[arsenite methyltransferase] + an oxidized thioredoxin + H+
